Iron-sulfur cluster biosynthesis in Anaeromyxobacter dehalogenans (strain 2CP-C)

Class: Cofactor biosynthesis

Member: Cysteine desulfurase IscS, gene iscS (Adeh_0592), UniProt Q2INI7, EC 2.8.1.7
  (sulfur carrier)-H + L-cysteine = (sulfur carrier)-SH + L-alanine [RHEA:43892]
  Cofactors: pyridoxal 5'-phosphate
  Location: Cytoplasm
  Function: Master enzyme that delivers sulfur to a number of partners involved in Fe-S cluster assembly, tRNA modification or cofactor biosynthesis. Catalyzes the removal of elemental sulfur atoms from cysteine to produce alanine. Functions as a sulfur delivery protein for Fe-S cluster synthesis onto IscU, an Fe-S scaffold assembly protein, as well as other S acceptor proteins.
  Evidence for the pathway: by sequence model
